Identifying Protein Features and Pathways Responsible for Toxicity Using Machine Learning and Tox21: Implications for Predictive Toxicology
Identifying Protein Features and Pathways Responsible for Toxicity Using Machine Learning and Tox21: Implications for Predictive Toxicology. Lama Moukheiber, et al. Molecules. 2022 May;27(9):3021. PMC9099959, F5

Interconnectivity of the pathways leading to the activation of the NF-B and MAPK signaling pathways that induce cellular inflammation. The tumor necrosis factor receptor 1 (TNFR1) plays an essential role in pro-inflammatory activities. Upon TNFR1’s stimulation TNF receptor-associated factor 2 (TRAF2) is recruited along with receptor-interacting serine/threonine-protein kinase 1 (RIP1), which in turn activates transforming growth factor -activated kinase 1 (TAK1). TAK1 can also be activated through the interleukin-1 receptor/toll-like receptor (IL-1R/TLR). Once IL-1R/TLR is activated, it triggers the activation of the TNF receptor-associated factor 6 (TRAF6) downstream. TRAF6 then combines with ubiquitin-conjugating enzymes Ubc13/UBE2N and ultimately activates TAK1. TAK1 then activates the nuclear factor-B (NF-B) signaling pathway, which recruits the NF-B transcription factor, leading to the production of cytokines. TAK1 can also induce a cascade of mitogen-activated kinases (MAPKs), including the c-Jun kinases (JNKs) or the p38 MAPK. This activates the activator protein 1 (AP-1) transcription factor leading to the production of cytokines. In addition to activating TAK1, TRAF6 can also activate downstream interferon regulatory factor 7 (IRF7) via the TLR7/8/9-MyD88 pathway, leading to the production of type 1 interferon. TRAF6, TRAF2, and UBE2N were identified by our pipeline as important for predicting AhR toxicity, implying that these proteins may be modulated by compounds known to induce this toxic phenotype via the depicted pro-inflammatory pathways.

Candidate Homo sapiens genes, from OCR of the figure and alias matching: AHR, TRADD, TRAF2, MYD88, IRAK1, IRAK4, TRAF6, TAB2, TAB3, UBE2N, IRF7, TLR7
Candidate Mus musculus genes, from OCR of the figure and alias matching: Ahr, Tradd, Traf2, Myd88, Irak1, Irak4, Traf6, Tab2, Tab3, Ube2n, Irf7, Tlr7, Tlr8, Tlr9
